Glutamate metabolism in Lactococcus lactis
Subsystem of OptFlux repository model iNF518, a genome-scale metabolic model of Lactococcus lactis. It holds 1 reaction and 1 gene.

1. glutamate decarboxylase, EC 4.1.1.15
   L_Glutamate + H => 4_Aminobutanoate + CO2  (cytoplasm)
   Genes: llmg_1179